HNRNPA1P22 (Homo sapiens): relations recorded in Comparative Toxicogenomics Database

HNRNPA1P22 is affected by chloropicrin [PMID 26352163].